7BS protein methyltransferases
Organism: Homo sapiens
Source: HGNC, mainclass

Members (8):
1. HEMK1, HEMK2, LCMT1, NTMT1, NTMT2, PCMT1, PCMTD1, PCMTD2